Caption: Pathways enrichment analysis: Potential involvement of lncRNAs (co-expressing with protein coding sequences) in ‘plant hormone signal transduction’ pathway in powdery mildew and downy mildew infections highlighted in red and blue colors, respectively
Paper: Investigation of long non-coding RNAs as regulatory players of grapevine response to powdery and downy mildew infection. Garima Bhatia, et al. BMC Plant Biol. 2021;21:265. PMC8186045, F4
Pathway figure: Investigation of long non-coding RNAs as regulatory players of grapevine response to powdery and downy mildew infection
